MNXR172134: alcohol dehydrogenase (nicotinoprotein)

Reaction: octan-1-ol + N,N-dimethyl-4-nitrosoaniline = 4-(hydroxylamino)-N,N-dimethylaniline + octanal
Mass and charge balanced.
Compounds:
- octan-1-ol (MNXM2410; chebi:16188), C8H18O, charge 0, SMILES CCCCCCCCO
- N,N-dimethyl-4-nitrosoaniline (MNXM2697; chebi:59990), C8H10N2O, charge 0, SMILES CN(C)C1=CC=C(N=O)C=C1
- 4-(hydroxylamino)-N,N-dimethylaniline (MNXM2616; chebi:59991), C8H12N2O, charge 0, SMILES CN(C)C1=CC=C(NO)C=C1
- octanal (MNXM2705; chebi:17935), C8H16O, charge 0, SMILES CCCCCCCC=O
EC numbers: 1.1.99.36 (alcohol dehydrogenase (nicotinoprotein))

The same reaction in each source database:
- SABIO-RK 14244: 1-Octanol + N,N-Dimethyl-4-nitrosoaniline = 1-Octanal + 4-(Hydroxylamino)-N,N-dimethylaniline
